Relations of Homo sapiens NUTM2D in Comparative Toxicogenomics Database, through Pathway Commons

NUTM2D is affected by Resveratrol [PMID 23557933]; acrylamide [PMID 32763439]; aristolochic acid A [PMID 33212167]; cisplatin [PMID 27392435]; iron dichloride [PMID 35984750]; perfluorohexanesulfonic acid [PMID 25812627]; perfluorononanoic acid [PMID 25812627]; silicon dioxide [PMID 25895662]; urethane [PMID 28818685].